Organism: Pseudomonas aeruginosa UCBPP-PA14
EC: 4.99.1.1

Function
Catalyzes the ferrous insertion into protoporphyrin IX.

Reactions catalysed
Protoporphyrin IX + Fe2+ => 2 Hydrogen Ion + ferroheme b

Enzyme or complex: ferrochelatase (Ferrochelatase, hemH, UniProt Q02G19)